Reaction: H+ + NADPH + 5-Hydroxyferuloyl-CoA <-> NADP+ + Coenzyme A + 5-Hydroxyconiferaldehyde (SABIO-RK)

Arabidopsis thaliana: cinnamoyl-CoA reductase (EC 1.2.1.44).
  Coenzyme A + NADP+ + 5-Hydroxyconiferaldehyde => 5-Hydroxyferuloyl-CoA + NADPH + H+; rate law Michaelis-Menten; recombinant; pH 6.5, 30 °C; concentration(unknown compound) 0.00016 M, Vmax 3.7e-05 ± 2e-06 katal g^-1, kcat/Km(5-Hydroxyferuloyl-CoA) 4.858e+05 M^-1 s^-1, concentration(5-Hydroxyferuloyl-CoA) 2e-06 to 8e-05 M, kcat 1.39 s^-1, concentration(NADPH) 0.0016 mg/ml, Km(5-Hydroxyferuloyl-CoA) 2.9e-06 ± 6e-07 M